Anti-Angiogenic Therapy: Albumin-Binding Proteins Could Mediate Mechanisms Underlying the Accumulation of Small Molecule Receptor Tyrosine Kinase Inhibitors in Normal Tissues with Potential Harmful Effects on Health
Anti-Angiogenic Therapy: Albumin-Binding Proteins Could Mediate Mechanisms Underlying the Accumulation of Small Molecule Receptor Tyrosine Kinase Inhibitors in Normal Tissues with Potential Harmful Effects on Health. Nicolae Ghinea. Diseases. 2021 Jun;9(2):28. PMC8167546, F1

Schematic representation of the basic types of blood capillaries in cancer and healthy organs and tissues. Organelles and routes potentially involved in the transendothelial transport of small molecule receptor tyrosine kinase inhibitors (RTKIs) bound to plasma albumin. (A). Tumor capillary. Effective and efficient transport of RTKI-albumin conjugates by diffusion via large transendothelial channels (tch, pathway 3) and open junctions (pathway 5) towards interstitial space of cancer tissues. By contrast, the actual participation of tight junctions (pathway 1), caveolae (pathway 2), fenestrae (pathway 4), and vesiculo-vacuolar organelles (pathway 6) in the transport of anti-angiogenic agents from plasma to the subendothelial space in tumors should be very limited. (B). Continuous capillary. Caveolar transport (pathway 2)—possibly the main transport mechanism of RTKIs bound to albumin mediated by albumin-binding proteins (ABPs) in continuous capillary endothelia of normal organs and tissues (e.g., skeletal and cardiac muscles, in fat tissue, connective tissue, arterial capillaries of the lung, and in the skin). (C). Fenestrated capillary. Caveolar fluid phase transport (pathway 2; possibly the main transport mechanism of RTKI-albumin conjugates and anti-angiogenic antibodies in fenestrated capillary endothelia of normal organs and tissues). The transport through the diaphragmed fenestrae (pathway 4) should make a minor contribution to the transport of anti-angiogenics due to their negative charges (e.g., fenestrated capillaries in healthy kidney, digestive tract mucosa, and all endocrine glands). (D). Discontinuous capillary. Diffusion through the endothelial gaps (pathway 8; effective and efficient transport but only in liver, spleen, and bone marrow), highly dependent on the concentration of both RTKIs and anti-angiogenic antibodies in blood. The red diamonds represent the angiogenic receptor tyrosine kinases (RTKs) exposed on the abluminal (tissue) front of capillary endothelia. In tumor capillaries, the angiogenic RTKs (the targets of anti-angiogenic agents) are overexpressed. The green dots represent albumin-binding sites (ABPs) associated with caveolae in healthy continuous capillaries. bm, basal membrane; c, channel; ca, abluminal caveolae; cc, cytoplasmic caveolae; cl, luminal caveolae; f, fenestra; g, gap; j, junction; NEC, normal endothelial cell; tch, large transendothelial channel; oj, open junction; TEC, tumor endothelial cell. Adapted with permission from ref. []. Copyright 1995 Journal of Endocrinology.

Candidate Mus musculus genes, from OCR of the figure and alias matching: Tec, ci, tch
